# U4atac small nuclear RNA
KEGG ortholog K26388
Symbol: RNU4ATAC

[Genes in model organisms]
Homo sapiens (human): RNU4ATAC
Drosophila melanogaster (fruit fly): snRNA:U4atac
Arabidopsis thaliana (thale cress): U4atac
Rattus norvegicus (rat): 120096423
